Organism: Homo sapiens
Source: UniProt tissue, tissue

Members (4):
COL17A1, EVPL, PLA2G4D, PPL

Category: Stratified squamous epithelia